how progesterone initiates the oocyte maturation

Organism: Homo sapiens
Source: BioCarta (as imported by the Pathway Interaction Database) mprpathway

Outcomes:
- oocyte maturation: positive regulators: CDC2/cyclin B {active}

Steps (the source gives no order; links and order are inferred where one step's product is used by another):

Step 1. Complex assembly
mPR/G-alpha-S/G-beta/G-gamma/G-alpha-I + progesterone (jp14/usp) [extracellular region] -> G-alpha-S (GNAS) + progesterone/mPR/G-beta/G-gamma/G-alpha-I
Where:
  mPR/G-alpha-S/G-beta/G-gamma/G-alpha-I = complex of G-alpha-I (GNAI1), G-gamma (GNGT1), mPR (PAQR5), G-alpha-S (GNAS), G-beta (GNB1)
  progesterone/mPR/G-beta/G-gamma/G-alpha-I = complex of G-alpha-I (GNAI1), G-gamma (GNGT1), progesterone (jp14/usp), mPR (PAQR5), G-beta (GNB1)
Next: step 2

Step 2.
RAS (HRAS) + gtp -> RAS (HRAS) {active} + guanosine diphosphate
Negative regulators: progesterone/mPR/G-beta/G-gamma/G-alpha-I
Next: step 3

Step 3.
3',5'-cyclic amp synthetase (ADCY1) -> 3',5'-cyclic amp synthetase (ADCY1) {active}
Catalyst: RAS (HRAS) {active}
Next: step 9, step 4

Step 4.
atp -> cyclic amp
Catalyst: 3',5'-cyclic amp synthetase (ADCY1) {active}
Next: step 5

Step 5.
PKA -> PKA {active}
Takes place in: cytoplasm
Catalyst: cyclic amp
Where:
  PKA = complex of PKA catalytic gamma (PRKACG), PKA regulatory type II beta (PRKAR2B), PKA regulatory type I beta (PRKAR1B), PKA catalytic beta (PRKACB), PKA regulatory type II alpha (PRKAR2A), PKA regulatory type I alpha (PRKAR1A)
  PKA {active} = complex of PKA catalytic gamma (PRKACG), PKA regulatory type II beta (PRKAR2B), PKA regulatory type I beta (PRKAR1B), PKA catalytic beta (PRKACB), PKA regulatory type II alpha (PRKAR2A), PKA regulatory type I alpha (PRKAR1A)
Next: step 6

Step 6.
CDC25C -> CDC25C {active}
Negative regulators: PKA {active} [cytoplasm]
Next: step 7

Step 7.
CDC2/cyclin B -> CDC2/cyclin B {active}
Catalyst: CDC25C {active}
Where:
  CDC2/cyclin B = complex of CDK1, Cyclin B (CCNB1)
  CDC2/cyclin B {active} = complex of CDK1, Cyclin B (CCNB1)
Next: step 8, oocyte maturation

Step 8.
CDC2/cyclin B {active} -> CDC2/cyclin B
Catalyst: MYT1/pin1 {active}
Where:
  MYT1/pin1 {active} = complex of MYT1, PIN1
Next: step 7

Step 9.
CAP (CAP1) -> CAP (CAP1) {active}
Catalyst: 3',5'-cyclic amp synthetase (ADCY1) {active}

Step 10. Transport
progesterone (jp14/usp) [extracellular region] -> progesterone (jp14/usp) [cytoplasm]
Next: step 11

Step 11. Complex assembly
progesterone (jp14/usp) [cytoplasm] + iPR (PGR) -> progesterone/iPR
Where:
  progesterone/iPR = complex of progesterone (jp14/usp), iPR (PGR)
Next: step 12

Step 12. Complex assembly
SRC + progesterone/iPR -> progesterone/iPR/SRC
Where:
  progesterone/iPR/SRC = complex of SRC, progesterone (jp14/usp), iPR (PGR)
Next: step 13

Step 13.
ERK1 (MAPK3) + ERK2 (MAPK1) -> ERK1 (MAPK3) {active} + ERK2 (MAPK1) {active}
Takes place in: cytoplasm
Catalyst: progesterone/iPR/SRC
Negative regulators: PKA {active}
Next: step 14

Step 14.
MYT1/pin1 {active} -> MYT1/pin1
Catalyst: ERK1 (MAPK3) {active} [cytoplasm] | ERK2 (MAPK1) {active} [cytoplasm]
Where:
  MYT1/pin1 = complex of MYT1, PIN1

Participating genes (23): ADCY1, CAP1, CCNB1, CDC25C, CDK1, GNAI1, GNAS, GNB1, GNGT1, HRAS, MAPK1, MAPK3, MYT1, PAQR5, PGR, PIN1, PRKACB, PRKACG, PRKAR1A, PRKAR1B, PRKAR2A, PRKAR2B, SRC